Organism: Escherichia coli K-12
EC: 2.7.1.-

Function
Involved in phosphotransferase activity, alcohol group as acceptor. Phosphorylates fructoselysine to yield fructoselysine 6- phosphate.

Reactions catalysed
1-[(5-Amino-5-carboxypentyl)amino]-1-deoxyfructose + Adenosine triphosphate => Fructoselysine-6-phosphate + Adenosine diphosphate + Hydrogen Ion

Enzyme or complex: fructoselysine 6-kinase (Fructoselysine kinase, frlD, UniProt P45543)